Tricarboxylic acid cycle in Ehrlichia chaffeensis (strain ATCC CRL-10679 / Arkansas)

Class: Carbohydrate metabolism

Sub-pathway: succinate from succinyl-CoA (ligase route)
Step 1 of 1: Succinate--CoA ligase [ADP-forming] subunit beta, gene sucC (ECH_0979), UniProt Q2GFL7, EC 6.2.1.5
  succinyl-CoA + ADP + phosphate => succinate + ATP + CoA [RHEA:17661]
  succinyl-CoA + GDP + phosphate => GTP + succinate + CoA [RHEA:22120]
  Cofactors: Mg(2+)
  Evidence for the pathway: by sequence model
